EC 1.14.11.40: enduracididine beta-hydroxylase

Reaction catalysed:
- L-enduracididine + 2-oxoglutarate + O2 = (3S)-3-hydroxy-L-enduracididine + succinate + CO2
Comments:
- The enzyme is involved in biosynthesis of the nonproteinogenic amino acid beta-hydroxyenduracididine, a component of the mannopeptimycins (cyclic glycopeptide antibiotic), produced by Streptomyces hygroscopicus NRRL 30439.
Class: Oxidoreductases (EC 1.-.-.-) > Acting on paired donors, with incorporation or reduction of molecular oxygen. The oxygen incorporated need not be derived from O2 (EC 1.14.-.-) > With 2-oxoglutarate as one donor, and incorporation of one atom each of oxygen into both donors (EC 1.14.11.-)
Rhea reactions: L-enduracididine + 2-oxoglutarate + O2 = (3S)-3-hydroxy-L-enduracididine + succinate + CO2 (RHEA:36603)
Cofactors recorded on its proteins: Fe(2+) (1)
Pathways recorded on its proteins:
- Antibiotic biosynthesis (1)

Swiss-Prot proteins (1 in 1 organisms):
- Streptomyces hygroscopicus: mppO (Q643C1)
